MNXR138003: Acyl-CoA: diacylglycerol acyltransferase (18:1(11Z))

Reaction: 1,2-Diacyl-sn-glycerol (1-octadecanoyl,2-(9Z)-octadecenoyl, 18:0/18:1(9Z)) + (11Z)-octadecenoyl-coa = CoA + Triacylglycerol (18:0/18:1(9Z)/18:1(11Z))
Not balanced or not checked.

The same reaction in each source database:
- BiGG ACOADAGAT1801819Z18111Z (Acyl-CoA: diacylglycerol acyltransferase (18:1(11Z))): Coenzyme A + Triacylglycerol (18:0/18:1(9Z)/18:1(11Z)) = 1,2-Diacyl-sn-glycerol (1-octadecanoyl,2-(9Z)-octadecenoyl, 18:0/18:1(9Z)) + (11Z)-octadecenoyl-coa
